Type: chemical
Organism: Homo sapiens

Targets:
[this chemical] up-regulates the activity of GNAQ by chemical activation. PMID 9305846

Regulator: tetrafluoroaluminate(1-)
Identifier: CHEBI:30111